RHEA:87275: (9Z,12Z)-octadecadienoate = (10E,12Z)-octadecadienoate

Left side:
- (9Z,12Z)-octadecadienoate [linoleate]: CHEBI:30245; formula C18H31O2, charge -1; SMILES CCCCC/C=C\C/C=C\CCCCCCCC(=O)[O-]
Right side:
- (10E,12Z)-octadecadienoate: CHEBI:77200; formula C18H31O2, charge -1; SMILES CCCCC/C=C\C=C\CCCCCCCCC(=O)[O-]
Reaction SMILES (left to right): CCCCC/C=C\C/C=C\CCCCCCCC(=O)[O-]>>CCCCC/C=C\C=C\CCCCCCCCC(=O)[O-]
Status: approved, chemically balanced.

Literature: PMID:16324883
